MNXR151248: Delta(3)-Delta(2)-enoyl-CoA isomerase

Reaction: (2E)-tetradecenoyl-CoA (MNXM1104173) = (3E)-tetradecenoyl-CoA (MNXM1107924)
Mass and charge balanced.
Compounds:
- (2E)-tetradecenoyl-CoA (MNXM1104173; chebi:61405), C35H56N7O17P3S, charge -4, SMILES CCCCCCCCCCC/C=C/C(=O)SCCNC(=O)CCNC(=O)[C@H](O)C(C)(C)COP(=O)([O-])OP(=O)([O-])OC[C@H]1O[C@@H](N2C=NC3=C2N=CN=C3N)[C@H](O)[C@@H]1OP(=O)([O-])[O-]
- (3E)-tetradecenoyl-CoA (MNXM1107924; chebi:87710), C35H56N7O17P3S, charge -4, SMILES CCCCCCCCCC/C=C/CC(=O)SCCNC(=O)CCNC(=O)[C@H](O)C(C)(C)COP(=O)([O-])OP(=O)([O-])OC[C@H]1O[C@@H](N2C=NC3=C2N=CN=C3N)[C@H](O)[C@@H]1OP(=O)([O-])[O-]
EC numbers: 5.3.3.8 (Delta(3)-Delta(2)-enoyl-CoA isomerase)

The same reaction in each source database:
- MetaCyc RXN-14716: (3E)-tetradec-3-enoyl-CoA <=> (2E)-tetradec-2-enoyl-CoA
- Rhea 47476: (3E)-tetradecenoyl-CoA = (2E)-tetradecenoyl-CoA
- SABIO-RK 9699: trans-3-Tetradecenoyl-CoA = trans-Tetradec-2-enoyl-CoA
- ModelSEED rxn42267: (3E)-tetradec-3-enoyl-CoA = (2E)-Tetradecenoyl-CoA
